Kinetic measurements of one enzymatic reaction
Homo sapiens: lactoylglutathione lyase (EC 4.4.1.5).
  - forward direction; rate law Michaelis-Menten; recombinant; pH 7, 27 °C; concentration(unknown compound) 0 to 2e-07 M, kcat 164 ± 5 s^-1, Km(Glutathione ethyl ester-methylglyoxal hemithioacetal) 4.2e-05 ± 3e-06 M, kcat/Km(Glutathione ethyl ester-methylglyoxal hemithioacetal) 3.9e+06 M^-1 s^-1

Reaction: Glutathione ethyl ester-methylglyoxal hemithioacetal <-> S-Lactoylglutathionyl ethyl ester (SABIO-RK)